Pathway figure: Mechanism diagram
Paper: Circular RNA 0001313 Knockdown Suppresses Non-Small Cell Lung Cancer Cell Proliferation and Invasion via the microRNA-452/HMGB3/ERK/MAPK Axis. Shihao Zhang, et al. Int J Gen Med. 2020;13:1495-1507. PMC7735797, F7
Text mining of the figure suggests these Homo sapiens genes: HMGB3, MAPK3, MAPK1, MAPK14, MAPK8, MAPK11, MAPK13, MAPK12, MAPK9, MAPK10

Caption: Mechanism diagram. Circ0001313 competitively bound to miR-452 to promote HMGB3 expression and thus activate the ERK/MAPK pathway, thereby promoting the proliferation and invasion of NSCLC cells.
